Reaction: Secondary alcohol (MNXM728686) = RH (MNXM730255)
Not balanced or not checked.
Compounds:
- Secondary alcohol (MNXM728686; seedM:cpd11679), CH2O*2, charge 0, SMILES [*]C([*])([H])O[H]
- RH (MNXM730255; seedM:cpd11855), *, charge 0, SMILES [*]

The same reaction in each source database:
- ModelSEED: RH = Secondary alcohol

Names: R09467

Source identifiers: ModelSEED rxn16309
MetaNetX MNXR173711
